Automatic matches of the figure's words to Homo sapiens gene names (unchecked): IL18BP, MYD88, NLRP3, TRAF6, IL16, GATA4, IRF1, PTEN, SIGIRR

Caption: Overview of IL-18 signaling. Left: Stimulation with pathogen-associated molecular pattern molecules (PAMPs) and/or damage-associated molecular pattern molecules (DAMPs) (priming) followed by ATP’s binding the P2×7 receptor (trigger) results in formation of the inflammasome. Caspase-1 then cleaves pro-IL-1β and pro-IL-18 into their active forms. Right: The active IL-18 binds the IL-18Rα-IL-18Rβ receptor dimer or is sequestered by IL-18BP. Alternately, IL-37 binds IL-18Rα and SIGIRR, resulting in an antiinflammatory signal. After the active receptor complex is formed it recruits MyD88, IRAK, and TRAF6 which activates NFκB signaling causing an induction of secondary inflammatory mediators and increased inducible nitric oxide synthase (iNOS) production resulting in contractile dysfunction. The receptor also activates the PI3K-Akt-GATA4 pathway resulting in hypertrophy, and increases OPN resulting in fibrosis. The question mark in panel B highlights that whether the IL-18-mediated activation of IFN is direct or indirect is unknown.
Paper: Interleukin-18 as a Therapeutic Target in Acute Myocardial Infarction and Heart Failure. Laura C O’Brien, et al. Mol Med. 2014;20(1):221-229. PMC4069269, F1
Pathway figure: IL-18 signaling
